Protoporphyrin-IX biosynthesis in Staphylococcus aureus (strain bovine RF122 / ET3-1)

Class: Porphyrin-containing compound metabolism

Sub-pathway: 5-aminolevulinate from L-glutamyl-tRNA(Glu)
Step 1 of 2: Glutamyl-tRNA reductase, gene hemA (SAB1532c), UniProt Q2YTB7, EC 1.2.1.70
  (S)-4-amino-5-oxopentanoate + tRNA(Glu) + NADP(+) = L-glutamyl-tRNA(Glu) + NADPH + H(+) [RHEA:12344]
  Function: Catalyzes the NADPH-dependent reduction of glutamyl-tRNA(Glu) to glutamate 1-semialdehyde (GSA).
  Evidence for the pathway: by sequence model
Step 2 of 2: Glutamate-1-semialdehyde 2,1-aminomutase 1, gene hemL1 (SAB1527c), UniProt Q2YTC2, EC 5.4.3.8
  (S)-4-amino-5-oxopentanoate = 5-aminolevulinate [RHEA:14265]
  Cofactors: pyridoxal 5'-phosphate
  Location: Cytoplasm
  Evidence for the pathway: by sequence model
Step 2 of 2: Glutamate-1-semialdehyde 2,1-aminomutase 2, gene hemL2 (SAB1797), UniProt Q2YU22, EC 5.4.3.8
  (S)-4-amino-5-oxopentanoate = 5-aminolevulinate [RHEA:14265]
  Cofactors: pyridoxal 5'-phosphate
  Location: Cytoplasm
  Evidence for the pathway: by sequence model

Sub-pathway: coproporphyrinogen-III from 5-aminolevulinate
Step 2 of 4: Porphobilinogen deaminase, gene hemC (SAB1530c), UniProt Q2YTB9, EC 2.5.1.61
  4 porphobilinogen + H2O = hydroxymethylbilane + 4 NH4(+) [RHEA:13185]
  Cofactors: dipyrromethane
  Function: Tetrapolymerization of the monopyrrole PBG into the hydroxymethylbilane pre-uroporphyrinogen in several discrete steps.
  Evidence for the pathway: by sequence model
Step 4 of 4: Uroporphyrinogen decarboxylase, gene hemE (SAB1765c), UniProt Q2YU05, EC 4.1.1.37
  uroporphyrinogen III + 4 H(+) = coproporphyrinogen III + 4 CO2 [RHEA:19865]
  Location: Cytoplasm
  Function: Catalyzes the decarboxylation of four acetate groups of uroporphyrinogen-III to yield coproporphyrinogen-III.
  Evidence for the pathway: by sequence model
